A logical model


Species
- Hh: levels 0-1; fixed
- Patched: symbol Ptc; levels 0-1. ﻿Hidalgo, A. and Ingham, P. (1990). Cell patterning in the Drosophila segment: spatial regulation of the segment polarity gene patched. Development 110, 291-301   In the embryo, the distribution of Hh is regulated by the receptor Patched (Ptc).  In the absence of Hh binding, Ptc suppresses the function of Smoothened (Smo) (Taipale et al., 2002).  ﻿Although Ptc represses gsb expression in row 4 cells, this regulatory interaction is absent in row 5 cells and both genes are expressed.  ﻿Although Ptc represses gsbexpression in row 4 cells, this regulatory interaction is absent in row 5 cells and b
- Smo: levels 0-1
- Pka: levels 0-1
- Ci: symbol Ci_act; levels 0-1. Cubitus interruptus (Ci) is the downstream transcription factor of Hh signalling (Hosono et al., 2003).  Ci exists in an activatory and an inhbitory forms.  Th node Ci here represents the activatory form. Hh signalling prmotes promotes the development of VM and FB via Ci (Azpiazu et al., 1996 ; Reichmann et al.,1998).
- Ci: symbol Ci_rep; levels 0-1. Cubitus interruptus (Ci) is the downstream transcription factor of Hh signalling (Hosono et al., 2003).  Ci exists in an activatory and an inhbitory forms.  Th node Ci here represents the activatory form. Hh signalling prmotes promotes the development of VM and FB via Ci (Azpiazu et al., 1996 ; Reichmann et al.,1998).
- Wg: levels 0-1; fixed
- Fz: levels 0-1
- Arm: levels 0-1
- Pan: levels 0-1
- Epidermal growth factor receptor: symbol Egfr; levels 0-1; fixed. DER (Drosophila Epidermal growth factor Receptor homolog), has been shown to fulfill multiple roles during  development. In the embryo, it plays a role in the establishment of ventral ectodermal fates and differentiation of the midline glial cells (Raz and Shilo, 1991, 1992), Malpighian tubule development (Baumann and Skaer, 1993), germ-band retraction, and head development (Schejter and Shilo, 1989; Clifford and Schiipbach 1990).  During imaginal disc development, DER was shown to be essential for the proliferation of disc cells (Clifford and  Schfpbach, 1990), vein and bristle formation in t
- Rolled or MAPK, dpERK: symbol Rl; levels 0-1. Rolled (RL) is essential to the proper functioning of the RAS signalling pathway. After phosphorylation by  DSOR1 and translocation in the nucleus, RL phosphorylates PNT, enabling it to activate pathway target genes.   Cells with a loss of function in rolled, as expected, produce the same cell-death phenotype as seen in an EGF loss of function [43]
- Pointed: symbol Pnt; levels 0-1
- pGro: levels 0-1
- Gro: levels 0-1
- wg: levels 0-1. ﻿Li, X,, and Nol], M. (2993). Role of the goosebezry gene in Drosw~hila ernbryos: Maintenance of wiug/es's expression by a wingles.~-gooseb¢r±y autoregulatory loop. EMBO [ 12, 4499-- 4509.
- en: levels 0-1
- hh: levels 0-1. Hh plays role in delimination of row 6 NBs.()
- gsb: levels 0-1. ﻿Although Ptc represses gsbexpression in row 4 cells, this regulatory interaction is absent in row 5 cells and both genes are expressed (Bhat,1999)  ﻿hat NB 7-3 formation, as opposed to formation of NB 6-4, requires the absence of Gsb, which is inhibited by Nkd function.  ﻿Embryos lacking gooseberry func- tion have a transformation of row 5 into row 3 neuroec- toderm and neuroblast identity, whereas misexpression of gooseberry results in the converse row 3 to row 5 transformation (Zhang et al. 1994; Skeath et al. 1995).  ﻿wg is known to depend on prd in the odd-numhered stripes, whereas it dep
- vnd: levels 0-1. ﻿﻿vnd begins to exert its influence on Nb specification as early as the proneural cluster ﻿stage as, in addition to activation of AS-C (Skeath et al. 1994), it also controls activation of two other genes, hkb and svp, in the proneural clusters. In   We find that in vnd embryos, intermediate column markers are ectopically expressed in the ventral column. Ind is detected in both ventral and intermediate column neuroectoderm (Fig. 3B; Table 1) and neuroblasts (Fig. 3E; Table 1), although because some ventral neuroblasts do not form in vnd embryos, the intermediate column neu- roblasts often shift
- ind: levels 0-1
- msh: levels 0-1. ﻿where the msh domain is patterned due to repression of dpp  Transient: The initial msh expression in the dorsal neuroectoderm was transient and largely disappeared by late stage 9  ﻿Strong repression of ind in dorsal neuro- ectodermal cells near the epidermal source of Dpp relieves Ind-dependent repression ofmsh in adorsal-most stripe ofneuroectodermal cells. Con- sistent with these genetic findings, biochemical studies have identified SEs mediating BMP re- pression in cis-regulatory modules (CRMs) of the msh versus ind genes. Mad/Med/Shn complexes bind with higher affinity to an SE site in t
- svp: levels 0-1. ﻿vnd controls activation of two other genes, hkb and svp, in the proneural clusters doi:10.1101/gad.12.22.3613Genes & Dev. 1998. 12: 3613-3624Cold Spring Harbor Laboratory Press ﻿normal svp expression is lack- ing in the mutant in the ventral proneural cluster c5-2 (A,B), also lacking is a svp- expressing Nb 5-2 (C,D); at stage 10, all the svp-expressing ventral Nbs 4-1, 5-2, and 7-1 are missing (E,F).
- ac: levels 0-1. ﻿﻿﻿Achaete (Ac) is repressed in the neurecto- derm and neuroblasts by Ind. We find that the ac protein is first expressed in a segmentally repeating pattern of clusters of 5-7 ectodermal cells arranged in columns along the ventral neuroectoderm. Even though 5-7 cells initially express ac protein only one, the NB, retains ac protein expression, while the other cells rapidly lose ac protein expression.    Genetic interaction and molecular experiments indicate that Dichaete and Ind phys- ically interact and bind to the ac enhancer to repress ac ex- pression in the intermediate column (Zhao and Sk
- hkb: levels 0-1. vnd controls activation of two other genes, hkb and svp, in the proneural clusters  ﻿The hkb gene is expressed in eight NBs from rows 1, 2, 4, 5, and 7, and earlier in the corresponding neuroectodermal cells (McDonald and Doe 1997); Hkb, a TF, is required for a variety ofdifferentiated neuronal properties, including axon guidance and neurotransmitter synthesis.   ﻿Both Wg and Hh activate hkb expression in the neuroectoderm and NBs, and multiple re- pressors act to restrict its expression. En is expressed in neuro- ectodermal rows 6/7 and partially represses hkb expression in those rows; Gsb is
- NB5_6: levels 0-1
- NB5_3: levels 0-1. ﻿Loss of ind function results in loss of intermediate-column neuroblasts and intermediate-column-derived neurons
- NB5_2: levels 0-1
- NB7_4: levels 0-1. Beginning at stage 10, msh expression was re-initiated in many dorsal S3-S5 NBs and their putative neuroectodermal proneural clusters
- NB7_1: levels 0-1. ﻿Targeted ectopic expression of Vnd promotes ventral-like fates in intermediate and dorsal Nbs and in their progeny
- odd: levels 0-1
- runt: levels 0-1
- eve: levels 0-1
- mirr: levels 0-1; fixed
- NB1_1: levels 0-1. ﻿Loss of ind function results in loss of intermediate-column neuroblasts and intermediate-column-derived neurons
- NB3_2: levels 0-1. ﻿Loss of ind function results in loss of intermediate-column neuroblasts and intermediate-column-derived neurons
- NB2_5: levels 0-1. ﻿Loss of ind function results in loss of intermediate-column neuroblasts and intermediate-column-derived neurons
- NB3_5: levels 0-1
- NB4_2: levels 0-1. ﻿Loss of ind function results in loss of intermediate-column neuroblasts and intermediate-column-derived neurons

Logical rules
- Patched: level 1 if not Hh; otherwise 0
   inputs: Hh (inhibits)
   PMID 12192414
- Smo: level 1 if not Ptc; otherwise 0
   inputs: Patched (inhibits)
- Pka: level 1 if not Smo; otherwise 0
   inputs: Smo (inhibits)
- Ci (Ci_act): level 1 if Smo and not en; otherwise 0
   inputs: en (inhibits), Smo (activates)
   PMID 8985186, PMID 9435291
- Ci (Ci_rep): level 1 if Pka and not en; otherwise 0
   inputs: Pka (activates), en (inhibits)
   PMID 8985186, PMID 9435291
- Fz: level 1 if Wg; otherwise 0
   inputs: Wg (activates)
- Arm: level 1 if Fz; otherwise 0
   inputs: Fz (activates)
- Pan: level 1 if Arm; otherwise 0
   inputs: Arm (activates)
- Rolled or MAPK, dpERK: level 1 if Egfr; otherwise 0
   inputs: Epidermal growth factor receptor (activates)
   PMID 16600911
- Pointed: level 1 if Rl; otherwise 0
   inputs: Rolled or MAPK, dpERK (activates)
- pGro: level 1 if Rl or pGro; otherwise 0
   inputs: Rolled or MAPK, dpERK (activates), pGro (activates)
- Gro: level 1 if not pGro; otherwise 0
   inputs: pGro (inhibits)
- wg: level 1 if (Ci_act and not Ci_rep) or (Ci_act and not Ci_rep and gsb); otherwise 0
   inputs: gsb (activates), Ci (Ci_act) (activates), Ci (Ci_rep) (inhibits)
- en: level 1 if Pan and not runt; otherwise 0
   inputs: runt (inhibits), Pan (activates)
- hh: level 1 if en and not Ci_rep; otherwise 0
   inputs: en (activates), Ci (Ci_rep) (inhibits)
- gsb: level 1 if wg or not Ptc; otherwise 0
   inputs: Patched (inhibits), wg (activates)
- vnd: level 1 if Pnt and not ind; otherwise 0
   inputs: ind (inhibits), Pointed (activates)
- ind: level 1 if not vnd and not Gro; otherwise 0
   inputs: Gro (inhibits), vnd (inhibits)
- msh: level 1 if not vnd and not ind; otherwise 0
   inputs: ind (inhibits), vnd (inhibits)
- svp: level 1 if vnd; otherwise 0
   inputs: vnd (activates)
- ac: level 1 if not ind and (vnd or Arm); otherwise 0
   inputs: ind (inhibits), vnd (activates), Arm (activates)
- hkb: level 1 if (wg or hh) and not en and vnd; otherwise 0
   inputs: hh (activates), en (inhibits), wg (activates), vnd (activates)
- NB5_6: level 1 if wg and gsb; otherwise 0
   inputs: gsb (activates), wg (activates)
- NB5_3: level 1 if wg and ind and gsb; otherwise 0
   inputs: ind (activates), gsb (activates), wg (activates)
- NB5_2: level 1 if wg and vnd and gsb and svp; otherwise 0
   inputs: gsb (activates), wg (activates), vnd (activates), svp (activates)
- NB7_4: level 1 if en and ac; otherwise 0
   inputs: en (activates), ac (activates)
- NB7_1: level 1 if en and vnd and gsb and ac; otherwise 0
   inputs: en (activates), gsb (activates), ac (activates), vnd (activates)
- odd: level 1 if not eve; otherwise 0
   inputs: eve (inhibits)
- runt: level 1 if not odd; otherwise 0
   inputs: odd (inhibits)
- eve: level 1 if not runt and hkb; otherwise 0
   inputs: runt (inhibits), hkb (activates)
- NB1_1: level 1 if odd and runt; otherwise 0
   inputs: runt (activates), odd (activates)
- NB3_2: level 1 if ind and mirr; otherwise 0
   inputs: ind (activates), mirr (activates)
- NB2_5: level 1 if odd and mirr; otherwise 0
   inputs: mirr (activates), odd (activates)
- NB3_5: level 1 if ac; otherwise 0
   inputs: ac (activates)
- NB4_2: otherwise 0
   inputs: ind (activates), hkb (activates)

This is markers (GINsim logical model, repository ozlembahar/devo-logic).